PHF1
Organism: Homo sapiens

Complexes listed under this subunit:
1. PHF1 x2, Q6TXQ4 x2 [PDB; PDB:4hcz]
2. PHF1 x3 [PDB; PDB:7lky, PDB:5xfp, PDB:8h43]